OptFlux repository model iAbaylyiV4: NAD phosphorylation and dephosphorylation
Organism: Acinetobacter baylyi ADP1
1 reaction and 1 gene.
The model file names no subsystems; reactions are grouped by the subsystem or pathway that their identifiers have in BiGG, VMH, KEGG or MetaCyc, so a group may be only a fragment of its pathway.

- nad + atp <=> nadp + adp in the cytosol. nad(+) kinase, encoded by ACIAD_RS10220 [ACIAD2231].